slx4 (ZFIN:ZDB-GENE-050208-359)
Organism: Danio rerio
Type: Gene Ontology causal activity model

Annotated activities:
- slx4 acts causally upstream of or within hepatic duct development [mutant phenotype: PMID 25947162]
- slx4 acts causally upstream of or within hepaticobiliary system development [mutant phenotype: PMID 25947162]
- slx4 acts causally upstream of or within gallbladder development [mutant phenotype: PMID 25947162]